Organism: Homo sapiens
Assembly: Heteropentamer

Components:
- GABRA1 (Gamma-aminobutyric acid receptor subunit alpha-1, UniProt P14867), 1 copy
- GABRB1 (Gamma-aminobutyric acid receptor subunit beta-1, UniProt P18505), 2 copies
- GABRG2 (Gamma-aminobutyric acid receptor subunit gamma-2, UniProt P18507), 1 copy
- GABRB2 (Gamma-aminobutyric acid receptor subunit beta-2, UniProt P47870), 1 copy

Ligands: Gamma-aminobutyric acid (CHEBI:16865)
PDB structures: 9CXD
Evidence: physical interaction evidence used in manual assertion (ECO:0000353); emdb:EMD-45986
References: PMID 37607940, PMID 32879488, PMID 35933426, PMID 34417930, PMID 37892178, PMID 39843743

Complex: GABA-A receptor, alpha1-beta1-beta2-gamma2
Complex Portal accession: CPX-26409
Also called: Gamma-aminobutyric acid (GABA-A) receptor; GABA-A (a1-b1-b1-b2-g2) receptor; GABA-A receptor alpha1-beta1-beta1-beta2-gamma2; GABRA1-GABRB1-GABRB1-GABRB2-GABRG2 receptor

Ligand-gated chloride channel which acts as the main driver of fast inhibitory neurotransmission in the nervous system. GABA (CHEBI:16865), the major inhibitory neurotransmitter in the vertebrate brain, mediates neuronal inhibition by binding to the GABA/benzodiazepine receptor and opening a chloride ion-selective pore. GABA-A receptors assemble in specific combinations of receptor subunits from a pool of nineteen in a cell-type specific manner, giving rise to receptors with distinct distributions and functions in both physiological and disease states. Their many allosteric sites, which bind compounds with anticonvulsant, anti-anxiety, analgesic, sedative and anaesthetic properties make GABA-A receptors attractive drug targets. GABA-A receptors are also found in liver, smooth airways muscle and immune cells.

Properties: Most GABA-A receptors contain one type of alpha and beta subunit, and a single gamma polypeptide in a ratio of 2:2:1. This GABA-A receptor assembly contains 1 x a1, 2 x b1, 1 x b2 and 1 x g2 subunits ordered either in a b2-a1-b1-b1-g2 (shown here) arrangement counterclockwise around a central chloride ion channel gated by GABA and modulated by a variety of different drugs. Neurotransmitter binding site is typically at the extracellular interface between two neighboring subunits, where the principal face (+) is made up of three loops (A, B, and C), and the complementary face (-) of three beta-strands and one loop (D, E, F, or G). Binding sites for GABA and benzodiazepine are thought to be at the b2+/a1- and a1+/g2- at the principal and complementary interfaces, respectively. Receptor components comprise an extracellular domain (ECD) rich in beta-sheets, a transmembrane domain (TMD) consisting of four alpha helices, and two intracellular, unstructured loops; a short M1-2 and a longer M3-4 loop, connecting the alpha-helices. The ECDs harbor the sites for the natural agonist GABA and drugs, such as benzodiazepines, while the TMD hosts the binding site for allosteric modulators such as endogenous neurosteroids. The gamma2 subunit carries the benzodiazepine binding site.

Gene Ontology: GABA-A receptor complex (GO:1902711); GABA-A receptor activity (GO:0004890); chloride channel activity (GO:0005254); benzodiazepine receptor activity (GO:0008503); synaptic transmission, GABAergic (GO:0051932)